# nagA to nagR operon

Organism: Bacillus subtilis 168
Source: SubtiWiki

Genes in order:
1. nagA (BSU_35010): N-acetylglucosamine-6-phosphate deacetylase
2. nagB (BSU_35020): glucosamine-6-phosphate deaminase
3. nagR (BSU_35030): transcriptional regulator (GntR family)

Repressed by: ccpA, nagR
Sigma factor: sigA
